Beta-defensin 131A (gene DEFB131A, UniProt P59861, HMDBP13861); also called Beta-defensin 31, Defensin, beta 131, DEFB-31

Organism: Homo sapiens
Specific function: Has antibacterial activity (Probable). Upon stimulation with lipoteichoic acid, promotes cytokines and chemokines production and secretion (PubMed:26649771).
Domains: Defensin_beta_2 (PF13841)

Associated metabolites:
Lipoteichoic acid

Gene Ontology:
Biological process: innate immune response; defense response to bacterium; positive regulation of monocyte chemotaxis; positive regulation of chemokine production; cellular response to lipoteichoic acid; antimicrobial humoral immune response mediated by antimicrobial peptide; positive regulation of cytokine production involved in immune response
Cellular component: extracellular space

References:
PMID 15815621, PMID 15489334, PMID 12600824, PMID 26649771